5-aminoimidazole ribonucleotide biosynthesis II (MetaCyc pathway; reactions matched in BKMS-react)

1. ATP + 5-phospho-D-ribosylamine + glycine = ADP + phosphate + N1-(5-phospho-D-ribosyl)glycinamide
   enzyme: phosphoribosylamine-glycine ligase (EC 6.3.4.13) [Homo sapiens GART; Mus musculus Gart; Saccharomyces cerevisiae S288C ADE57; Escherichia coli K-12 purD; Arabidopsis thaliana PUR2; Bacillus subtilis subsp. subtilis str. 168 purD]
   note: natural substrates
   ids: KEGG R04144; MetaCyc GLYRIBONUCSYN-RXN; BRENDA BR134
2. ATP + N2-formyl-N1-(5-phospho-D-ribosyl)glycinamide + L-glutamine + H2O = ADP + phosphate + 2-(formamido)-N1-(5-phospho-D-ribosyl)acetamidine + L-glutamate
   enzyme: phosphoribosylformylglycinamidine synthase (EC 6.3.5.3) [Homo sapiens PFAS; Mus musculus Pfas; Saccharomyces cerevisiae S288C ADE6; Escherichia coli K-12 purL; Arabidopsis thaliana At1g74260; Bacillus subtilis subsp. subtilis str. 168 purL, purQ, purS]
   note: natural substrates
   ids: KEGG R04463; MetaCyc FGAMSYN-RXN; BRENDA BR150
3. 5-phospho-beta-D-ribosylamine + diphosphate + L-glutamate = L-glutamine + 5-phospho-alpha-D-ribose 1-diphosphate + H2O
   enzyme: amidophosphoribosyltransferase (EC 2.4.2.14) [Homo sapiens PPAT; Mus musculus Ppat; Saccharomyces cerevisiae S288C ADE4; Escherichia coli K-12 purF; Arabidopsis thaliana ASE1, ASE2, ASE3; Bacillus subtilis subsp. subtilis str. 168 purF]
   note: natural substrates
   ids: KEGG R01072; MetaCyc PRPPAMIDOTRANS-RXN; SABIO-RK 114; BRENDA BR44270
4. ATP + formate + N1-(5-phospho-beta-D-ribosyl)glycinamide = ADP + phosphate + N2-formyl-N1-(5-phospho-beta-D-ribosyl)glycinamide
   enzyme: phosphoribosylglycinamide formyltransferase 2 (EC 6.3.1.21) [Escherichia coli K-12 purT; Bacillus subtilis subsp. subtilis str. 168 purT]; no enzyme assigned
   note: natural substrates
   ids: KEGG R06974; MetaCyc GARTRANSFORMYL2-RXN; SABIO-RK 7480; BRENDA BR53149
5. ATP + 2-(formamido)-N1-(5-phospho-D-ribosyl)acetamidine = ADP + phosphate + 5-amino-1-(5-phospho-D-ribosyl)imidazole
   enzyme: phosphoribosylformylglycinamidine cyclo-ligase (EC 6.3.3.1) [Homo sapiens GART; Mus musculus Gart; Saccharomyces cerevisiae S288C ADE57; Escherichia coli K-12 purM; Arabidopsis thaliana PUR5; Bacillus subtilis subsp. subtilis str. 168 purM]
   note: natural substrates
   ids: KEGG R04208; MetaCyc AIRS-RXN; BRENDA BR126
Gene names in square brackets are Swiss-Prot proteins with that EC number.